Receptor: KREMEN1
Organism: Homo sapiens
Protein name: Kremen protein 1

Ligands in cell-cell communication lists:
- DKK1 (Dickkopf-related protein 1): listed by Baccin 2019 (via LIANA), CellTalkDB, Cellinker (via LIANA), ConnectomeDB2025, EMBRACE (via LIANA), HPMR (via LIANA), LIANA consensus, LRdb, NicheNet v1, NicheNet v2, OmniPath ligrecextra, Ramilowski 2015, connectomeDB2020, iTALK; secreted ligand; inferred from the human pair; literature supported; stimulation; PMID 12050670, 27524201, 23331499, 17804805, 12527209
- DKK2 (Dickkopf-related protein 2): listed by Cellinker (via LIANA), ConnectomeDB2025, LIANA consensus, NicheNet v2, connectomeDB2020; secreted ligand; inferred from the human pair; PMID 23484855
- DKK4 (Dickkopf-related protein 4): listed by Cellinker (via LIANA), ConnectomeDB2025, LIANA consensus, NicheNet v2, connectomeDB2020; secreted ligand; PMID 29925589
- DKK3 (Dickkopf-related protein 3): listed by CellTalkDB, ConnectomeDB2025, LIANA consensus, NicheNet v2; inferred from the human pair; PMID 12527209, 20370576
- CD79B (B-cell antigen receptor complex-associated protein beta chain): listed by Cellinker (via LIANA), NicheNet v2
- CNTN2 (Contactin-2): listed by Cellinker (via LIANA), NicheNet v2
- RSPO1 (R-spondin-1): listed by ConnectomeDB2025, NicheNet v1; predicted; PMID 17804805